Curated chemical-gene interactions, Comparative Toxicogenomics Database
Organism: Homo sapiens

The compound results in decreased activity of protein:
- ALKBH2, ALKBH3 (PMID 28269980)

Interactions in context:
- D2HGDH protein results in increased metabolism of the compound (PMID 15609246)
- [epigallocatechin gallate results in decreased expression of GLUD1 protein] which results in decreased abundance of the compound (PMID 31857147)
- IDH1 gene mutant form affects the abundance of the compound (PMID 22057236)
- L2HGDH gene mutant form results in increased abundance of the compound (PMID 25800467)

Effects on cell and tissue processes:
- [Niclosamide affects 2-oxoglutarate metabolic process] which results in decreased abundance of the compound, in Neurons, Cell Line, Transformed (PMID 36318118)
- [[Niclosamide affects 2-oxoglutarate metabolic process] which results in increased abundance of Ketoglutaric Acids] which results in decreased abundance of the compound, in Neurons, Cell Line, Transformed, Intracellular Space (PMID 36318118)
- Niclosamide inhibits the reaction [[Oxygen deficiency affects 2-oxoglutarate metabolic process] which results in increased abundance of the compound], in Neurons, Cell Line, Transformed (PMID 36318118)
- [Oxygen deficiency affects 2-oxoglutarate metabolic process] which results in increased abundance of the compound, in Neurons, Cell Line, Transformed (PMID 36318118)
- [sodium arsenite affects carboxylic acid metabolic process] which results in increased abundance of the compound, in Hep G2 Cells (PMID 38734222)
- the compound analog promotes the reaction [[IDH1 protein affects the susceptibility to Tretinoin] which affects granulocyte differentiation], in Blood, Tumor Cells, Cultured (PMID 26951332)
- the compound analog promotes the reaction [[IDH1 protein affects the susceptibility to Tretinoin] which affects granulocyte differentiation], in HL-60 Cells (PMID 26951332)
- [Oxygen deficiency results in increased response to hypoxia] which results in increased abundance of the compound, in Lung, Cell Line, Tumor (PMID 30381462)

Compound: alpha-hydroxyglutarate (MeSH C019417)
